L-lysine biosynthesis via DAP pathway in Dehalococcoides mccartyi (strain CBDB1)

Class: Amino-acid biosynthesis

Sub-pathway: (S)-tetrahydrodipicolinate from L-aspartate
Step 3 of 4: 4-hydroxy-tetrahydrodipicolinate synthase, gene dapA (cbdbA935), UniProt Q3ZXV3, EC 4.3.3.7
  L-aspartate 4-semialdehyde + pyruvate = (2S,4S)-4-hydroxy-2,3,4,5-tetrahydrodipicolinate + H2O + H(+) [RHEA:34171]
  Location: Cytoplasm
  Function: Catalyzes the condensation of (S)-aspartate-beta-semialdehyde [(S)-ASA] and pyruvate to 4-hydroxy-tetrahydrodipicolinate (HTPA).
  Evidence for the pathway: by sequence model
Step 4 of 4: 4-hydroxy-tetrahydrodipicolinate reductase, gene dapB (cbdbA933), UniProt Q3ZXV5, EC 1.17.1.8
  (S)-2,3,4,5-tetrahydrodipicolinate + NAD(+) + H2O = (2S,4S)-4-hydroxy-2,3,4,5-tetrahydrodipicolinate + NADH + H(+) [RHEA:35323]
  (S)-2,3,4,5-tetrahydrodipicolinate + NADP(+) + H2O = (2S,4S)-4-hydroxy-2,3,4,5-tetrahydrodipicolinate + NADPH + H(+) [RHEA:35331]
  Location: Cytoplasm
  Evidence for the pathway: by sequence model

Sub-pathway: LL-2,6-diaminopimelate from (S)-tetrahydrodipicolinate (aminotransferase route)
Step 1 of 1: LL-diaminopimelate aminotransferase, gene dapL (cbdbA714), UniProt Q3ZXC8, EC 2.6.1.83
  (2S,6S)-2,6-diaminopimelate + 2-oxoglutarate = (S)-2,3,4,5-tetrahydrodipicolinate + L-glutamate + H2O + H(+) [RHEA:23988]
  Cofactors: pyridoxal 5'-phosphate
  Evidence for the pathway: by sequence model
